CYP2E1 (Homo sapiens): relations recorded in HumanCyc
Pathway Commons derived these pairs by rule from the database's reactions. Any PMIDs belong to those reactions, and may not test the pair.

CYP2E1 catalyses a step that follows the step catalysed by ADH1B [PMID 8627510, 10826103, 12726989, 15499379]; AOC2 [PMID 8627510].
CYP2E1 catalyses a step that precedes the step catalysed by ALDH1B1 [PMID 7779080, 8627510, 18845238]; ALDH3A1 [PMID 8627510, 10620320, 12616643, 17084996, 17084997, 18845238 and 1 more]; ALDH3B1 [PMID 8627510, 10620320, 12616643, 17084996, 17084997]; ALDH3B2 [PMID 8627510, 10620320, 12616643, 17084996, 17084997]; SULT1A2 [PMID 15051535, 17433394, 21343587].
CYP2E1 controls consumption of 1H-indole [PMID 21343587].
CYP2E1 controls production of indoxyl [PMID 21343587].